A compound

Properties:
- Formula: C7H14O7
- Exact mass: 210.0740
- Mol weight: 210.18

Classification:
- Nucleotide sugars [br08020.html] > Monosaccharides vs nucleotides

Name of this compound: L-glycero-D-manno-Heptose
KEGG compound C21043
Also called: L-glycero-D-manno-Heptopyranose

Cross-references:
- PubChem: 254816268
- PDB-CCD: GMH[PDBj]
